bisphenol F diglycidyl ether
Mus musculus, Comparative Toxicogenomics Database, MeSH C423722

Bisphenol F diglycidyl ether binds to protein modified form:
- Ppara (PMID 28411541)
